# Batatasin I
KEGG compound C10246
Also called: 2,5,7-Trimethoxyphenanthren-3-ol

Properties:
- Formula: C17H16O4
- Exact mass: 284.1049
- Mol weight: 284.31

Classification:
- Phytochemical compounds > Shikimate / acetate-malonate pathway derived compounds > Stilbenoids > Phenanthrenes

Cross-references:
- CAS: 51415-00-0
- PubChem: 12432
- KNApSAcK: C00000325
- NIKKAJI: J11.651C
